4-coumaryl-4-coumarate (cpd33874) in ModelSEED biochemistry

formula C18H16O4, charge 0, mass 296.322; SMILES O=C(/C=C/c1ccc(O)cc1)OC/C=C/c1ccc(O)cc1; InChIKey AMABNLPAOLRCOD-BRPQVOEQSA-N

MetaCyc CPD-17610

Formed in:
- 4-Coumaroyl-CoA + p-Coumaryl alcohol <=> CoA + 4-coumaryl-4-coumarate (rxn47844)
Consumed in:
- 4-coumaryl-4-coumarate => CO2 + (7R)-(E)-hinokiresinol (rxn42462)
- 4-coumaryl-4-coumarate => CO2 + cis-Hinokiresinol (rxn43312)
- 4-coumaryl-4-coumarate => CO2 + (7S)-(E)-hinokiresinol (rxn45205)